# DNAJC12
Organism: Homo sapiens
Identifier: Q9UKB3
Protein name: DnaJ homolog subfamily C member 12

Regulation collected from pathway and interaction resources:
MYC (Myc proto-oncogene protein) activates DNAJC12 [SPIKE; PMID 17093053]
CREB3L4 (Cyclic AMP-responsive element-binding protein 3-like protein 4) induces transcription of DNAJC12 [TRRUST, DoRothEA confidence D; PMID 24122553]
FOXP3 (Forkhead box protein P3) regulates transcription of DNAJC12 [HTRIdb; PMID 20554955]

Intercellular roles and location: intracellular